Curated chemical-gene interactions, Comparative Toxicogenomics Database (part 3 of 3)
Organism: Rattus norvegicus

- the compound results in increased expression of and results in increased secretion of TNF protein (PMID 32401927)
- Ibuprofen inhibits the reaction [the compound results in increased expression of TNF protein] (PMID 32289289)
- [Indomethacin co-treated with morin] inhibits the reaction [the compound results in increased expression of TNF mRNA] (PMID 25698669)
- Indomethacin inhibits the reaction [the compound results in increased expression of TNF mRNA] (PMID 25698669)
- Indomethacin inhibits the reaction [the compound results in increased expression of TNF protein] (PMID 25698669, 39182545)
- Indomethacin promotes the reaction [morin inhibits the reaction [the compound results in increased expression of TNF protein]] (PMID 25698669)
- Kalpaamruthaa inhibits the reaction [the compound results in increased expression of TNF protein] (PMID 19330884)
- Luteolin inhibits the reaction [the compound results in increased expression of TNF protein] (PMID 25450234)
- Methotrexate inhibits the reaction [the compound results in increased expression of TNF mRNA] (PMID 27613480)
- Methotrexate inhibits the reaction [the compound results in increased expression of TNF protein] (PMID 27613480, 32061742)
- morin inhibits the reaction [the compound results in increased expression of TNF mRNA] (PMID 25698669)
- morin inhibits the reaction [the compound results in increased expression of TNF protein] (PMID 25698669)
- morin promotes the reaction [Indomethacin inhibits the reaction [the compound results in increased expression of TNF protein]] (PMID 25698669)
- nimesulide inhibits the reaction [the compound results in increased expression of TNF protein] (PMID 17377112)
- nuciferine inhibits the reaction [the compound results in increased expression of TNF protein] (PMID 39182545)
- phenethyl isothiocyanate inhibits the reaction [the compound results in increased expression of TNF protein] (PMID 32289289)
- Plant Extracts inhibits the reaction [the compound results in increased expression of TNF protein] (PMID 19330884)
- rhoifolin inhibits the reaction [the compound results in increased expression of and results in increased secretion of TNF protein] (PMID 32401927)
- rhoifolin inhibits the reaction [the compound results in increased expression of TNF mRNA] (PMID 32401927)
- trikatu inhibits the reaction [the compound results in increased expression of TNF mRNA] (PMID 27613480)
- trikatu inhibits the reaction [the compound results in increased expression of TNF protein] (PMID 27613480)
- trikatu inhibits the reaction [the compound results in increased secretion of TNF protein] (PMID 27613480)
- Methotrexate inhibits the reaction [the compound results in decreased expression of TNFRSF11B mRNA] (PMID 30025850)
- 3-(4-methylphenylsulfonyl)-2-propenenitrile inhibits the reaction [the compound results in increased expression of TNFSF11 protein] (PMID 27613480)
- Indomethacin inhibits the reaction [the compound results in increased expression of TNFSF11 mRNA] (PMID 25698669)
- Methotrexate inhibits the reaction [the compound results in increased expression of TNFSF11 mRNA] (PMID 27613480, 30025850)
- Methotrexate inhibits the reaction [the compound results in increased expression of TNFSF11 protein] (PMID 27613480)
- [morin co-treated with Indomethacin] inhibits the reaction [the compound results in increased expression of TNFSF11 mRNA] (PMID 25698669)
- morin inhibits the reaction [the compound results in increased expression of TNFSF11 mRNA] (PMID 25698669)
- trikatu inhibits the reaction [the compound results in increased expression of TNFSF11 mRNA] (PMID 27613480)
- trikatu inhibits the reaction [the compound results in increased expression of TNFSF11 protein] (PMID 27613480)
- the compound results in increased expression of and results in increased secretion of VEGFA protein (PMID 30025850)
- Indomethacin inhibits the reaction [the compound results in increased expression of VEGFA protein] (PMID 25698669)
- Indomethacin promotes the reaction [morin inhibits the reaction [the compound results in increased expression of VEGFA protein]] (PMID 25698669)
- Methotrexate inhibits the reaction [the compound results in increased expression of and results in increased secretion of VEGFA protein] (PMID 30025850)
- morin inhibits the reaction [the compound results in increased expression of VEGFA protein] (PMID 25698669)
- morin promotes the reaction [Indomethacin inhibits the reaction [the compound results in increased expression of VEGFA protein]] (PMID 25698669)

Effects on cell and tissue processes:
- the compound results in increased behavioral response to chemical pain, in Foot (PMID 27899695)
- Ketoconazole inhibits the reaction [[Linoleic Acid co-treated with the compound] results in increased behavioral response to chemical pain] (PMID 23006841)
- [Linoleic Acid co-treated with the compound] results in increased behavioral response to chemical pain (PMID 23006841)
- andrographolide inhibits the reaction [the compound results in increased behavioral response to pain], in Hindlimb, Foot (PMID 32061742)
- the compound results in increased behavioral response to pain, in Hindlimb, Foot (PMID 32061742)
- the compound results in increased behavioral response to pain (PMID 32289289)
- Ibuprofen inhibits the reaction [the compound results in increased behavioral response to pain] (PMID 32289289)
- Methotrexate inhibits the reaction [the compound results in increased behavioral response to pain], in Hindlimb, Foot (PMID 32061742)
- phenethyl isothiocyanate inhibits the reaction [the compound results in increased behavioral response to pain] (PMID 32289289)
- cyanidin inhibits the reaction [[[IL17A protein co-treated with the compound] results in increased cellular response to DNA damage stimulus] which results in increased abundance of Bromodeoxyuridine], in Synoviocytes, Cells, Cultured (PMID 32044269)
- [[IL17A protein co-treated with the compound] results in increased cellular response to DNA damage stimulus] which results in increased abundance of Bromodeoxyuridine, in Synoviocytes, Cells, Cultured (PMID 32044269)
- NSC 74859 inhibits the reaction [[[IL17A protein co-treated with the compound] results in increased cellular response to DNA damage stimulus] which results in increased abundance of Bromodeoxyuridine], in Synoviocytes, Cells, Cultured (PMID 32044269)
- the compound results in decreased erythrocyte homeostasis, in Blood (PMID 32289289)
- Ibuprofen inhibits the reaction [the compound results in decreased erythrocyte homeostasis], in Blood (PMID 32289289)
- phenethyl isothiocyanate inhibits the reaction [the compound results in decreased erythrocyte homeostasis], in Blood (PMID 32289289)
- Diclofenac inhibits the reaction [the compound results in decreased glutathione biosynthetic process], in Membranes (PMID 23994749)
- the compound results in decreased glutathione biosynthetic process, in Joints (PMID 25698669)
- the compound results in decreased glutathione biosynthetic process, in Membranes (PMID 23994749)
- Indomethacin inhibits the reaction [the compound results in decreased glutathione biosynthetic process], in Joints (PMID 25698669)
- Indomethacin promotes the reaction [morin inhibits the reaction [the compound results in decreased glutathione biosynthetic process]], in Joints (PMID 25698669)
- morin inhibits the reaction [the compound results in decreased glutathione biosynthetic process], in Joints (PMID 25698669)
- morin promotes the reaction [Indomethacin inhibits the reaction [the compound results in decreased glutathione biosynthetic process]], in Joints (PMID 25698669)
- [Quercetin binds to cadmium telluride analog] inhibits the reaction [the compound results in decreased glutathione biosynthetic process], in Membranes (PMID 23994749)
- Quercetin inhibits the reaction [the compound results in decreased glutathione biosynthetic process], in Membranes (PMID 23994749)
- andrographolide inhibits the reaction [the compound results in increased glutathione metabolic process], in Hindlimb, Foot (PMID 32061742)
- andrographolide inhibits the reaction [[the compound results in increased glutathione metabolic process] which results in decreased abundance of Glutathione], in Hindlimb, Foot (PMID 32061742)
- the compound results in increased glutathione metabolic process, in Hindlimb, Foot (PMID 32061742)
- [the compound results in increased glutathione metabolic process] which results in decreased abundance of Glutathione, in Hindlimb, Foot (PMID 32061742)
- Methotrexate inhibits the reaction [the compound results in increased glutathione metabolic process], in Hindlimb, Foot (PMID 32061742)
- Methotrexate inhibits the reaction [[the compound results in increased glutathione metabolic process] which results in decreased abundance of Glutathione], in Hindlimb, Foot (PMID 32061742)
- Diclofenac inhibits the reaction [the compound results in decreased glutathione peroxidase activity], in Membranes (PMID 23994749)
- the compound results in decreased glutathione peroxidase activity, in Joints (PMID 25698669)
- the compound results in decreased glutathione peroxidase activity, in Membranes (PMID 23994749)
- Indomethacin inhibits the reaction [the compound results in decreased glutathione peroxidase activity], in Joints (PMID 25698669)
- Indomethacin promotes the reaction [morin inhibits the reaction [the compound results in decreased glutathione peroxidase activity]], in Joints (PMID 25698669)
- morin inhibits the reaction [the compound results in decreased glutathione peroxidase activity], in Joints (PMID 25698669)
- morin promotes the reaction [Indomethacin inhibits the reaction [the compound results in decreased glutathione peroxidase activity]], in Joints (PMID 25698669)
- [Quercetin binds to cadmium telluride analog] inhibits the reaction [the compound results in decreased glutathione peroxidase activity], in Membranes (PMID 23994749)
- Quercetin inhibits the reaction [the compound results in decreased glutathione peroxidase activity], in Membranes (PMID 23994749)
- cyanidin inhibits the reaction [the compound results in increased inflammatory response], in Joints (PMID 32044269)
- the compound results in increased inflammatory response, in Knee Joint, Synovial Membrane (PMID 27613480)
- the compound results in increased inflammatory response, in Joints (PMID 32044269)
- the compound results in increased inflammatory response, in Foot (PMID 28914627)
- Methotrexate inhibits the reaction [the compound results in increased inflammatory response], in Knee Joint, Synovial Membrane (PMID 27613480)
- trikatu inhibits the reaction [the compound results in increased inflammatory response], in Knee Joint, Synovial Membrane (PMID 27613480)
- Apigenin inhibits the reaction [the compound results in increased leukocyte chemotaxis involved in inflammatory response], in Hindlimb, Joints (PMID 25935278)
- Diclofenac inhibits the reaction [the compound results in increased leukocyte chemotaxis involved in inflammatory response], in Hindlimb, Joints (PMID 25935278)
- the compound results in increased leukocyte chemotaxis involved in inflammatory response, in Hindlimb, Joints (PMID 25935278)
- the compound results in decreased leukocyte homeostasis, in Blood (PMID 32289289)
- Ibuprofen inhibits the reaction [the compound results in decreased leukocyte homeostasis], in Blood (PMID 32289289)
- phenethyl isothiocyanate inhibits the reaction [the compound results in decreased leukocyte homeostasis], in Blood (PMID 32289289)
- the compound results in increased leukocyte migration involved in inflammatory response (PMID 26549477)
- phenylhydrazine analog inhibits the reaction [the compound results in increased leukocyte migration involved in inflammatory response] (PMID 26549477)
- Diclofenac inhibits the reaction [the compound results in increased lipid catabolic process], in Membranes (PMID 23994749)
- the compound results in increased lipid catabolic process, in Joints (PMID 25698669)
- the compound results in increased lipid catabolic process, in Membranes (PMID 23994749)
- [Indomethacin co-treated with morin] inhibits the reaction [the compound results in increased lipid catabolic process], in Joints (PMID 25698669)
- Indomethacin inhibits the reaction [the compound results in increased lipid catabolic process], in Joints (PMID 25698669)
- morin inhibits the reaction [the compound results in increased lipid catabolic process], in Joints (PMID 25698669)
- [Quercetin binds to cadmium telluride analog] inhibits the reaction [the compound results in increased lipid catabolic process], in Membranes (PMID 23994749)
- Quercetin inhibits the reaction [the compound results in increased lipid catabolic process], in Membranes (PMID 23994749)
- andrographolide inhibits the reaction [the compound results in increased lipid oxidation], in Hindlimb, Foot (PMID 32061742)
- andrographolide inhibits the reaction [[the compound results in increased lipid oxidation] which results in increased abundance of Malondialdehyde], in Hindlimb, Foot (PMID 32061742)
- the compound results in increased lipid oxidation, in Hindlimb, Foot (PMID 32061742)
- [the compound results in increased lipid oxidation] which results in increased abundance of Malondialdehyde, in Hindlimb, Foot (PMID 32061742)
- Methotrexate inhibits the reaction [the compound results in increased lipid oxidation], in Hindlimb, Foot (PMID 32061742)
- Methotrexate inhibits the reaction [[the compound results in increased lipid oxidation] which results in increased abundance of Malondialdehyde], in Hindlimb, Foot (PMID 32061742)
- [the compound results in increased membrane lipid catabolic process] which results in increased abundance of Malondialdehyde, in Foot (PMID 39182545)
- [the compound results in increased membrane lipid catabolic process] which results in increased abundance of Malondialdehyde, in Serum (PMID 39182545)
- Indomethacin inhibits the reaction [[the compound results in increased membrane lipid catabolic process] which results in increased abundance of Malondialdehyde], in Foot (PMID 39182545)
- Indomethacin inhibits the reaction [[the compound results in increased membrane lipid catabolic process] which results in increased abundance of Malondialdehyde], in Serum (PMID 39182545)
- nuciferine inhibits the reaction [[the compound results in increased membrane lipid catabolic process] which results in increased abundance of Malondialdehyde], in Foot (PMID 39182545)
- nuciferine inhibits the reaction [[the compound results in increased membrane lipid catabolic process] which results in increased abundance of Malondialdehyde], in Serum (PMID 39182545)
- the compound results in increased negative regulation of glutathione peroxidase activity, in Cartilage, Articular (PMID 32401927)
- rhoifolin inhibits the reaction [the compound results in increased negative regulation of glutathione peroxidase activity], in Cartilage, Articular (PMID 32401927)
- andrographolide inhibits the reaction [the compound results in increased negative regulation of multicellular organism growth], in Body Regions (PMID 32061742)
- the compound results in increased negative regulation of multicellular organism growth, in Body Regions (PMID 32061742)
- Methotrexate inhibits the reaction [the compound results in increased negative regulation of multicellular organism growth], in Body Regions (PMID 32061742)
- andrographolide inhibits the reaction [the compound results in increased negative regulation of superoxide dismutase activity], in Hindlimb, Foot (PMID 32061742)
- the compound results in increased negative regulation of superoxide dismutase activity, in Hindlimb, Foot (PMID 32061742)
- the compound results in increased negative regulation of superoxide dismutase activity, in Cartilage, Articular (PMID 32401927)
- the compound results in increased negative regulation of superoxide dismutase activity, in Foot (PMID 39182545)
- Indomethacin inhibits the reaction [the compound results in increased negative regulation of superoxide dismutase activity], in Foot (PMID 39182545)
- Methotrexate inhibits the reaction [the compound results in increased negative regulation of superoxide dismutase activity], in Hindlimb, Foot (PMID 32061742)
- nuciferine inhibits the reaction [the compound results in increased negative regulation of superoxide dismutase activity], in Foot (PMID 39182545)
- rhoifolin inhibits the reaction [the compound results in increased negative regulation of superoxide dismutase activity], in Cartilage, Articular (PMID 32401927)
- Celecoxib inhibits the reaction [the compound results in increased nitric oxide biosynthetic process], in Testis (PMID 24932515)
- chrysin inhibits the reaction [the compound results in increased nitric oxide biosynthetic process], in Testis (PMID 24932515)
- the compound results in increased nitric oxide biosynthetic process, in Testis (PMID 24932515)
- the compound results in increased nitric oxide biosynthetic process, in Joints (PMID 25698669)
- [Indomethacin co-treated with morin] inhibits the reaction [the compound results in increased nitric oxide biosynthetic process], in Joints (PMID 25698669)
- Indomethacin inhibits the reaction [the compound results in increased nitric oxide biosynthetic process], in Joints (PMID 25698669)
- morin inhibits the reaction [the compound results in increased nitric oxide biosynthetic process], in Joints (PMID 25698669)
- the compound results in increased positive regulation of cell death, in Liver, Hepatocytes (PMID 30025850)
- Methotrexate inhibits the reaction [the compound results in increased positive regulation of cell death], in Liver, Hepatocytes (PMID 30025850)
- Diclofenac inhibits the reaction [the compound results in increased positive regulation of cellular extravasation], in Tarsal Joints (PMID 25450234)
- the compound results in increased positive regulation of cellular extravasation, in Tarsal Joints (PMID 25450234)
- the compound results in increased positive regulation of cellular extravasation, in Foot, Joints (PMID 24676467)
- the compound results in increased positive regulation of cellular extravasation, in Hindlimb, Foot, Subcutaneous Tissue, Leukocytes (PMID 30025850)
- the compound results in increased positive regulation of cellular extravasation, in Liver (PMID 30025850)
- the compound results in increased positive regulation of cellular extravasation, in Foot, Synovial Membrane, Leukocytes (PMID 32289289)
- Ibuprofen inhibits the reaction [the compound results in increased positive regulation of cellular extravasation], in Foot, Synovial Membrane, Leukocytes (PMID 32289289)
- Luteolin inhibits the reaction [the compound results in increased positive regulation of cellular extravasation], in Tarsal Joints (PMID 25450234)
- Methotrexate inhibits the reaction [the compound results in increased positive regulation of cellular extravasation], in Hindlimb, Foot, Subcutaneous Tissue, Leukocytes (PMID 30025850)
- Methotrexate inhibits the reaction [the compound results in increased positive regulation of cellular extravasation], in Liver (PMID 30025850)
- phenethyl isothiocyanate inhibits the reaction [the compound results in increased positive regulation of cellular extravasation], in Foot, Synovial Membrane, Leukocytes (PMID 32289289)
- Resveratrol inhibits the reaction [the compound results in increased positive regulation of cellular extravasation], in Foot, Joints (PMID 24676467)
- Diclofenac inhibits the reaction [the compound results in increased positive regulation of inflammatory response to antigenic stimulus], in Tarsal Joints (PMID 25450234)
- the compound results in increased positive regulation of inflammatory response to antigenic stimulus, in Tarsal Joints (PMID 25450234)
- Luteolin inhibits the reaction [the compound results in increased positive regulation of inflammatory response to antigenic stimulus], in Tarsal Joints (PMID 25450234)
- the compound results in increased positive regulation of lymphocyte proliferation, in Spleen (PMID 24676467)
- Resveratrol inhibits the reaction [the compound results in increased positive regulation of lymphocyte proliferation], in Spleen (PMID 24676467)
- andrographolide inhibits the reaction [the compound results in increased positive regulation of neutrophil chemotaxis], in Hindlimb, Foot (PMID 32061742)
- the compound results in increased positive regulation of neutrophil chemotaxis, in Hindlimb, Foot (PMID 32061742)
- Methotrexate inhibits the reaction [the compound results in increased positive regulation of neutrophil chemotaxis], in Hindlimb, Foot (PMID 32061742)
- andrographolide inhibits the reaction [the compound results in increased positive regulation of nitric oxide biosynthetic process], in Hindlimb, Foot (PMID 32061742)
- andrographolide inhibits the reaction [[the compound results in increased positive regulation of nitric oxide biosynthetic process] which results in increased abundance of Nitrogen Oxides], in Hindlimb, Foot (PMID 32061742)
- the compound results in increased positive regulation of nitric oxide biosynthetic process, in Hindlimb, Foot (PMID 32061742)
- [the compound results in increased positive regulation of nitric oxide biosynthetic process] which results in increased abundance of Nitrogen Oxides, in Hindlimb, Foot (PMID 32061742)
- Methotrexate inhibits the reaction [the compound results in increased positive regulation of nitric oxide biosynthetic process], in Hindlimb, Foot (PMID 32061742)
- Methotrexate inhibits the reaction [[the compound results in increased positive regulation of nitric oxide biosynthetic process] which results in increased abundance of Nitrogen Oxides], in Hindlimb, Foot (PMID 32061742)
- the compound results in increased positive regulation of prostaglandin biosynthetic process, in Serum (PMID 24676467)
- [the compound results in increased positive regulation of prostaglandin biosynthetic process] which results in increased abundance of Dinoprostone, in Serum (PMID 24676467)
- Resveratrol inhibits the reaction [the compound results in increased positive regulation of prostaglandin biosynthetic process], in Serum (PMID 24676467)
- Resveratrol inhibits the reaction [[the compound results in increased positive regulation of prostaglandin biosynthetic process] which results in increased abundance of Dinoprostone], in Serum (PMID 24676467)
- JHW 015 inhibits the reaction [the compound results in increased response to pain], in Foot (PMID 28914627)
- Celecoxib inhibits the reaction [the compound results in decreased spermatogenesis], in Testis, Seminiferous Tubules (PMID 24932515)
- chrysin inhibits the reaction [the compound results in decreased spermatogenesis], in Testis, Seminiferous Tubules (PMID 24932515)
- the compound results in decreased spermatogenesis, in Testis, Seminiferous Tubules (PMID 24932515)
- Diclofenac inhibits the reaction [the compound results in decreased superoxide dismutase activity], in Membranes (PMID 23994749)
- the compound results in decreased superoxide dismutase activity, in Joints (PMID 25698669)
- the compound results in decreased superoxide dismutase activity, in Membranes (PMID 23994749)
- [Indomethacin co-treated with morin] inhibits the reaction [the compound results in decreased superoxide dismutase activity], in Joints (PMID 25698669)
- Indomethacin inhibits the reaction [the compound results in decreased superoxide dismutase activity], in Joints (PMID 25698669)
- morin inhibits the reaction [the compound results in decreased superoxide dismutase activity], in Joints (PMID 25698669)
- [Quercetin binds to cadmium telluride analog] inhibits the reaction [the compound results in decreased superoxide dismutase activity], in Membranes (PMID 23994749)

Compound: Freund's Adjuvant (MeSH D005620)
